chanoclavine I aldehyde biosynthesis

Source: MetaCyc pathway diagram

Processes:
1. DMAPP + trp => 4-(3-methylbut-2-enyl)-L-tryptophan + diphosphate
   catalysed by: DmaW; 2G18040 (needs or is activated by Mg2+)
2. SAM + 4-(3-methylbut-2-enyl)-L-tryptophan => 2 H+ + 4-(3-methylbut-2-enyl)-L-abrine + SAH
   catalysed by: 4-dimethylallyltryptophan N-methyltransferase; EasF
3. 2 A + 2 H+ + 4-(3-methylbut-2-enyl)-L-abrine + H2O => chanoclavine-I + 2 A(H2) + CO2
   catalysed by: EasE
4. NAD+ + chanoclavine-I => chanoclavine-I aldehyde + H+ + NADH
   catalysed by: chanoclavine-I dehydrogenase; EasD

Identifier: PWY-6493
